ARFIP2 (ARF interacting protein 2)
Homo sapiens, PhosphoSitePlus regulatory sites

Protein type: GAP; GAP, Rac/Rho; Motility/polarity/chemotaxis
UniProt: P53365

Modified sites with a known effect (1):
- S260 phosphorylation: GTRGRLEsAQATFQA | domain Arfaptin | function: intracellular localization | note: phosphorylation of site by Akt1 has a neuroprotective effect in Huntington's disease. | PMID 15809304
